Regulated entity: Cullin 7-RBX1-Skp1
Type: complex
Organism: Homo sapiens
Identifier: SIGNOR-C528
Members: RBX1, SKP1, CUL7

Curated causal relations that act on it:
- FBXO31 (F-box only protein 31) up-regulates the activity of Cullin 7-RBX1-Skp1 (complex) by binding.
  Evidence (PMID 29343641; Homo sapiens, HEK-293T cell): FBXO31 serves as the substrate-recognition component of the SKP/Cullin/F-box protein class of E3 ubiquitin ligases and has been shown to direct degradation of pivotal cell-cycle regulatory proteins including cyclin D1 and the p53 antagonist MDM2.
- FBXW11 (F-box/WD repeat-containing protein 11) up-regulates the activity of Cullin 7-RBX1-Skp1 (complex) by binding.
  Evidence (PMID 31092637; Homo sapiens, HEK-293 cell): Further analysis indicated that CUL7 mediated AID ubiquitination by forming a complex with FBXW11. In a CUL7 fl/fl CD19 cre+ mouse model, we demonstrated that CUL7 knockout significantly enhanced AID protein levels in B cells in the germinal center and increased both the IgG1 and IgA class switching. Collectively, our results reveal a subtle regulation mechanism for tightly controlling AID protein levels. F-box proteins are components of SCF ubiquitin-ligase complexes that contain Skp1, CUL1, or CUL7, and an F-box protein
- FBXW8 (F-box/WD repeat-containing protein 8) up-regulates the activity of Cullin 7-RBX1-Skp1 (complex) by binding.
  Evidence (PMID 23142081; Mus musculus, MEF cell): Defective IRS-1 degradation was due to attenuated expression and phosphorylation of the ubiquitin ligase substrate-targeting subunit, Fbw8. mTORC2 stabilizes Fbw8 by phosphorylation at Ser86, allowing the insulin-induced translocation of Fbw8 to the cytosol where it mediates IRS-1 degradation. We provide evidence that mTORC2 can stabilize Fbw8, the substrate-targeting subunit of the CUL7 E3 ligase complex that has been shown to mediate degradation of IRS-1 .
  Evidence (PMID 17205132; Homo sapiens, HCT-116 cell): FBXW8 associates with CUL1 or CUL7 and forms a complex with SKP1 and RBX1. We next investigated whether in vitro ubiquitination of cyclin D1 through the SCF-like (SCFL) complex FBXW8 (SKP1-CUL7-FBXW8-RBX1/SCFLFBXW8) requires phosphorylation of cyclin D1 at Thr286 (Fig. 3F). Polyubiquitination through SCFLFBXW8 was dramatically reduced by the depletion of ERK2 (lane 2). Furthermore, cyclin D1 polyubiquitination was largely prevented by the alanine-for-Thr286 substitution (T286A, lane 3), suggesting that phosphorylation of cyclin D1 at Thr286 is necessary for ubiquitination by SCFLFBXW8.
- CUL7 (Cullin-7) is a component of Cullin 7-RBX1-Skp1 (complex); target modified by phosphorylation:Thr286.
  Evidence (PMID 17205132; Homo sapiens, HCT-116 cell): FBXW8 associates with CUL1 or CUL7 and forms a complex with SKP1 and RBX1
- RBX1 (E3 ubiquitin-protein ligase RBX1) is a component of Cullin 7-RBX1-Skp1 (complex); target modified by phosphorylation:Thr286.
  Evidence (PMID 17205132; Homo sapiens, HCT-116 cell): FBXW8 associates with CUL1 or CUL7 and forms a complex with SKP1 and RBX1
- SKP1 (S-phase kinase-associated protein 1) is a component of Cullin 7-RBX1-Skp1 (complex); target modified by phosphorylation:Thr286.
  Evidence (PMID 17205132; Homo sapiens, HCT-116 cell): FBXW8 associates with CUL1 or CUL7 and forms a complex with SKP1 and RBX1